Pathway figure: New cross-disciplinary model for early integration of palliative care for patients with incurable cancer – an intervention development study
Paper: A new cross-disciplinary model for early integration of palliative care for patients with incurable cancer – an intervention development study. Johanna Swenne, et al. BMC Palliat Care. 2026;25(NA). PMC13077865, F2

Caption: The cross-PALL standardized care pathway
